TENT5B: pathway-derived functional interactions
Reactome functional interaction network. Organism: Homo sapiens.

TENT5B is acted on by [expression control] BCL3.